ModelSEED biochemistry: compounds

N-hexadecanoyl-(4R)-hydroxysphinganine-phosphocholine (cpd41058): formula C39H81N2O7P, charge 0; SMILES CCCCCCCCCCCCCCCC(=O)N[C@@H](COP(=O)([O-])OCC[N+](C)(C)C)[C@H](O)[C@H](O)CCCCCCCCCCCCCC; InChIKey AEPRVLRKSXEZQJ-UIJXAYEMSA-N; synonyms (2S,3S,4R)-2-(hexadecanoylamino)-3,4-dihydroxyoctadecyl 2-(trimethylazaniumyl)ethyl phosphate; (2S,3S,4R)-3,4-dihydroxy-2-(palmitoylamino)octadecyl 2-(trimethylazaniumyl)ethyl phosphate; N-hexadecanoyl-4-hydroxysphinganine-1-phosphocholine; N-palmitoyl-4-hydroxysphinganine-1-phosphocholine; N-palmitoylphytosphingosine-1-phosphocholine; ChEBI 78650; reaction: a 1,2-diacyl-sn-glycero-3-phosphocholine + N-hexadecanoyl-(4R)-hydroxysphinganine <=> a 1,2-diacyl-sn-glycerol + N-hexadecanoyl-(4R)-hydroxysphinganine-phosphocholine (rxn51488)
an N-acyl-(4R)-4-hydroxysphinganine-phosphocholine (cpd41059): formula C24H50N2O7PR, charge 0; SMILES *C(=O)N[C@@H](COP(=O)([O-])OCC[N+](C)(C)C)[C@H](O)[C@H](O)CCCCCCCCCCCCCC; synonyms N-acyl-4-hydroxysphinganine-1-phosphocholine; ChEBI 78651; reaction: Ceramide II + a 1,2-diacyl-sn-glycero-3-phosphocholine <=> a 1,2-diacyl-sn-glycerol + an N-acyl-(4R)-4-hydroxysphinganine-phosphocholine (rxn51491)
N-hexadecanoyl-sphinganine-1-phosphoethanolamine (cpd41060): formula C36H75N2O6P, charge 0; SMILES CCCCCCCCCCCCCCCC(=O)N[C@@H](COP(=O)([O-])OCC[NH3+])[C@H](O)CCCCCCCCCCCCCCC; InChIKey BXUACRNRHHRDQP-OIDHKYIRSA-N; synonyms 2-azaniumylethyl (2S,3R)-2-(hexadecanoylamino)-3-hydroxyoctadecyl phosphate; 2-azaniumylethyl (2S,3R)-3-hydroxy-2-(palmitoylamino)octadecyl phosphate; N-hexadecanoyldihydroceramide-1-phosphoethanolamine zwitterion; N-palmitoyldihydroceramide-1-phosphoethanolamine zwitterion; N-palmitoylsphinganine-1-phosphoethanolamine zwitterion; ChEBI 78654; reaction: C16 dihydroceramide + a 1,2-diacyl-sn-glycero-3-phosphoethanolamine <=> a 1,2-diacyl-sn-glycerol + N-hexadecanoyl-sphinganine-1-phosphoethanolamine (rxn51486)
an N-acylsphinganine-1-phosphoethanolamine (cpd41061): formula C21H44N2O6PR, charge 0; SMILES *C(=O)N[C@@H](COP(=O)([O-])OCC[NH3+])[C@H](O)CCCCCCCCCCCCCCC; synonyms N-acyldihydroceramide-1-phosphoethanolamine zwitterion; ChEBI 78655; reaction: an N-acylsphinganine + a 1,2-diacyl-sn-glycero-3-phosphoethanolamine <=> a 1,2-diacyl-sn-glycerol + an N-acylsphinganine-1-phosphoethanolamine (rxn51487)
N-hexadecanoyl-(4R)-hydroxysphinganine-1-phosphoethanolamine (cpd41062): formula C36H75N2O7P, charge 0; SMILES CCCCCCCCCCCCCCCC(=O)N[C@@H](COP(=O)([O-])OCC[NH3+])[C@H](O)[C@H](O)CCCCCCCCCCCCCC; InChIKey JDUVQRDXHABMAD-LFBNJJMOSA-N; synonyms 2-azaniumylethyl (2S,3S,4R)-2-(hexadecanoylamino)-3,4-dihydroxyoctadecyl phosphate; 2-azaniumylethyl (2S,3S,4R)-3,4-dihydroxy-2-(palmitoylamino)octadecyl phosphate; N-hexadecanoyl-4-hydroxysphinganine-1-phosphoethanolamine zwitterion; N-palmitoyl-4-hydroxysphinganine-1-phosphoethanolamine zwitterion; N-palmitoylphytosphingosine-1-phosphoethanolamine zwitterion; ChEBI 78656; reaction: a 1,2-diacyl-sn-glycero-3-phosphoethanolamine + N-hexadecanoyl-(4R)-hydroxysphinganine <=> a 1,2-diacyl-sn-glycerol + N-hexadecanoyl-(4R)-hydroxysphinganine-1-phosphoethanolamine (rxn51489)
an N-acyl-(4R)-4-hydroxysphinganine-1-phosphoethanolamine (cpd41063): formula C21H44N2O7PR, charge 0; SMILES *C(=O)N[C@@H](COP(=O)([O-])OCC[NH3+])[C@H](O)[C@H](O)CCCCCCCCCCCCCC; synonyms N-acyl-4-hydroxysphinganine-1-phosphoethanolamine zwitterion; ChEBI 78657; reaction: Ceramide II + a 1,2-diacyl-sn-glycero-3-phosphoethanolamine <=> a 1,2-diacyl-sn-glycerol + an N-acyl-(4R)-4-hydroxysphinganine-1-phosphoethanolamine (rxn51490)
20alpha-hydroxy-5beta-pregnan-3-one (cpd41064): formula C21H34O2, charge 0; SMILES C[C@H](O)[C@H]1CC[C@H]2[C@@H]3CC[C@@H]4CC(=O)CC[C@]4(C)[C@H]3CC[C@]12C; InChIKey DYVGYXXLXQESJE-WTVMURBBSA-N; synonyms (5beta,20S)-20-hydroxypregnan-3-one; ChEBI 78666; reaction: NADP + 20alpha-hydroxy-5beta-pregnan-3-one <=> NADPH + H+ + 5beta-Pregnane-3,20-dione (rxn51495)
(8Z,11Z)-eicosadienoyl-CoA (cpd41065): formula C41H66N7O17P3S, charge -4; SMILES CCCCCCCC/C=C\C/C=C\CCCCCCC(=O)SCCNC(=O)CCNC(=O)[C@H](O)C(C)(C)COP(=O)([O-])OP(=O)([O-])OC[C@H]1O[C@@H](n2cnc3c(N)ncnc32)[C@H](O)[C@@H]1OP(=O)([O-])[O-]; InChIKey IDZIQDSITPCMGI-YJDSXOKISA-J; synonyms (8Z,11Z)-eicosadienoyl-CoA(4-); (8Z,11Z)-eicosadienoyl-coenzyme A(4-); (8Z,11Z)-icosadienoyl-coenzyme A(4-); ChEBI 78670; reaction: O2 + 2 H+ + Icosenoyl-CoA + Donor-H2 <=> 2 H2O + Sulfur-Acceptors + (8Z,11Z)-eicosadienoyl-CoA (rxn51496)
(9Z,12Z)-tetradecadienoyl-CoA (cpd41066): formula C35H54N7O17P3S, charge -4; SMILES C/C=C\C/C=C\CCCCCCCC(=O)SCCNC(=O)CCNC(=O)[C@H](O)C(C)(C)COP(=O)([O-])OP(=O)([O-])OC[C@H]1O[C@@H](n2cnc3c(N)ncnc32)[C@H](O)[C@@H]1OP(=O)([O-])[O-]; InChIKey UIYRZFVFYYEGIW-OHYBMVPISA-J; synonyms (9Z,12Z)-tetradecadienoyl-coenzyme A(4-); ChEBI 78680; reaction: O2 + 2 H+ + (9Z)-tetradecenoyl-CoA + 2 Fe(II)-[cytochrome b5] <=> 2 H2O + (9Z,12Z)-tetradecadienoyl-CoA + 2 Fe(III)-[cytochrome b5] (rxn51497)
(9Z,12Z)-pentadecadienoyl-CoA (cpd41067): formula C36H56N7O17P3S, charge -4; SMILES CC/C=C\C/C=C\CCCCCCCC(=O)SCCNC(=O)CCNC(=O)[C@H](O)C(C)(C)COP(=O)([O-])OP(=O)([O-])OC[C@H]1O[C@@H](n2cnc3c(N)ncnc32)[C@H](O)[C@@H]1OP(=O)([O-])[O-]; InChIKey VMSIJBGASRPFNJ-RIVUYYTISA-J; synonyms (9Z,12Z)-pentadecadienoyl-coenzyme A(4-); ChEBI 78684; reaction: O2 + 2 H+ + (9Z)-pentadecenoyl-CoA + 2 Fe(II)-[cytochrome b5] <=> 2 H2O + (9Z,12Z)-pentadecadienoyl-CoA + 2 Fe(III)-[cytochrome b5] (rxn51500)
(9Z,12Z)-heptadecadienoyl-CoA (cpd41068): formula C38H60N7O17P3S, charge -4; SMILES CCCC/C=C\C/C=C\CCCCCCCC(=O)SCCNC(=O)CCNC(=O)[C@H](O)C(C)(C)COP(=O)([O-])OP(=O)([O-])OC[C@H]1O[C@@H](n2cnc3c(N)ncnc32)[C@H](O)[C@@H]1OP(=O)([O-])[O-]; InChIKey ZCWCVEASRCTNOG-USRQLYQFSA-J; synonyms (9Z,12Z)-heptadecadienoyl-coenzyme A(4-); ChEBI 78690; reaction: O2 + 2 H+ + (9Z)-heptadecenoyl-CoA + 2 Fe(II)-[cytochrome b5] <=> 2 H2O + (9Z,12Z)-heptadecadienoyl-CoA + 2 Fe(III)-[cytochrome b5] (rxn51501)
3-O-adenylyl-D-tyrosine group (cpd41069): formula C19H22N6O8PR, charge 0; SMILES *P(=O)([O-])OC[C@H]1O[C@@H](n2cnc3c(N)ncnc32)[C@H](O)[C@@H]1OC(=O)[C@H]([NH3+])Cc1ccc(O)cc1; ChEBI 78723
1-(9Z-octadecenoyl)-2-(5Z,8Z,11Z,14Z-eicosatetraenoyl)-sn-glycero-3-phospho-1D-myo-inositol (cpd41071): formula C47H80O13P, charge -1; SMILES CCCCC/C=C\C/C=C\C/C=C\C/C=C\CCCC(=O)O[C@H](COC(=O)CCCCCCC/C=C\CCCCCCCC)COP(=O)([O-])O[C@@H]1[C@H](O)[C@H](O)[C@@H](O)[C@H](O)[C@H]1O; InChIKey SHIZRFSRTKXRQL-PJBFRWFCSA-M; synonyms (2R)-2-[(5Z,8Z,11Z,14Z)-icosa-5,8,11,14-tetraenoyloxy]-3-[(9Z)-octadec-9-enoyloxy]propyl (1S,2R,3R,4S,5S,6R)-2,3,4,5,6-pentahydroxycyclohexyl phosphate; 1-(9Z)-octadecenoyl-2-(5Z,8Z,11Z,14Z)-eicosatetraenoyl-sn-glycero-3-phospho-1D-myo-inositol(1-); ChEBI 78765; reaction: Arachidonyl-CoA + 1-(9Z-octadecenoyl)-sn-glycero-3-phospho-(1D-myo-inositol) <=> CoA + 1-(9Z-octadecenoyl)-2-(5Z,8Z,11Z,14Z-eicosatetraenoyl)-sn-glycero-3-phospho-1D-myo-inositol (rxn51506)
1-heptadecanoyl-2-(5Z,8Z,11Z,14Z)-eicosatetraenoyl-sn-glycero-3-phosphate (cpd41072): formula C40H69O8P, charge -2; SMILES CCCCC/C=C\C/C=C\C/C=C\C/C=C\CCCC(=O)O[C@H](COC(=O)CCCCCCCCCCCCCCCC)COP(=O)([O-])[O-]; InChIKey SPYZTQDHIWEAMO-HGDFTCGVSA-L; synonyms (2R)-3-(heptadecanoyloxy)-2-[(5Z,8Z,11Z,14Z)-icosa-5,8,11,14-tetraenoyloxy]propyl phosphate; 1-heptadecanoyl-2-(5Z,8Z,11Z,14Z)-icosatetraenoyl-sn-glycero-3-phosphate(2-); ChEBI 78768; reaction: Arachidonyl-CoA + 1-heptadecanoyl-sn-glycero-3-phosphate <=> CoA + 1-heptadecanoyl-2-(5Z,8Z,11Z,14Z)-eicosatetraenoyl-sn-glycero-3-phosphate (rxn51507)
O-(S-11Z-hexadecenoylpantetheine-4'-phosphoryl)-L-serine residue (cpd41073): formula C30H54N3O9PR2S, charge 0; SMILES *[NH2+][C@@H](COP(=O)([O-])OCC(C)(C)[C@@H](O)C(=O)NCCC(=O)NCCSC(=O)CCCCCCCCC/C=C\CCCC)C(*)=O; synonyms O-[S-(11Z)-hexadecenoylpantetheine-4'-phosphoryl]-L-serine(1-) residue; ChEBI 78778
O-(S-3-oxo-(13Z)-octadecenoylpantetheine-4'-phosphoryl)-L-serine residue (cpd41074): formula C32H56N3O10PR2S, charge 0; SMILES *[NH2+][C@@H](COP(=O)([O-])OCC(C)(C)[C@@H](O)C(=O)NCCC(=O)NCCSC(=O)CC(=O)CCCCCCCCC/C=C\CCCC)C(*)=O; synonyms O-[S-(13Z)-3-oxooctadecenoylpantetheine-4'-phosphoryl]-L-serine(1-) residue; ChEBI 78779
1-(9Z)-octadecenoyl-2-(9Z)-hexadecenoyl-sn-glycero-3-phosphoethanolamine (cpd41075): formula C39H74NO8P, charge 0; SMILES CCCCCC/C=C\CCCCCCCC(=O)O[C@H](COC(=O)CCCCCCC/C=C\CCCCCCCC)COP(=O)([O-])OCC[NH3+]; InChIKey UIELPOKGTOHFNL-AVWHJSSGSA-N; synonyms 1-(9Z)-octadecenoyl-2-(9Z)-hexadecenoyl-sn-glycero-3-phosphoethanolamine zwitterion; 2-azaniumylethyl (2R)-2-[(9Z)-hexadec-9-enoyloxy]-3-[(9Z)-octadec-9-enoyloxy]propyl phosphate; ChEBI 78810; reaction: 16:1-delta9-CoA + 1-(9Z-octadecenoyl)-sn-glycero-3-phosphoethanolamine <=> CoA + 1-(9Z)-octadecenoyl-2-(9Z)-hexadecenoyl-sn-glycero-3-phosphoethanolamine (rxn51510)
1-(9Z)-octadecenoyl-2-tetradecanoyl-sn-glycero-3-phosphoethanolamine (cpd41077): formula C37H72NO8P, charge 0; SMILES CCCCCCCC/C=C\CCCCCCCC(=O)OC[C@H](COP(=O)([O-])OCC[NH3+])OC(=O)CCCCCCCCCCCCC; InChIKey MFWTZMQSTYTELL-XHYHITGYSA-N; synonyms 1-(9Z)-octadecenoyl-2-tetradecanoyl-sn-glycero-3-phosphoethanolamine zwitterion; 2-azaniumylethyl (2R)-3-[(9Z)-octadec-9-enoyloxy]-2-(tetradecanoyloxy)propyl phosphate; ChEBI 78814; reaction: Myristoyl-CoA + 1-(9Z-octadecenoyl)-sn-glycero-3-phosphoethanolamine <=> CoA + 1-(9Z)-octadecenoyl-2-tetradecanoyl-sn-glycero-3-phosphoethanolamine (rxn51512)
3-oxopentanoyl-pantetheine-4-phosphorylserine residue (cpd41078): formula C19H32N3O10PR2S, charge 0; SMILES *[NH2+][C@@H](COP(=O)([O-])OCC(C)(C)[C@@H](O)C(=O)NCCC(=O)NCCSC(=O)CC(=O)CC)C(*)=O; synonyms O-(S-3-oxopentanoylpantetheine-4'-phosphoryl)-L-serine(1-) residue; O-(S-3-oxovalerylpantetheine-4'-phosphoryl)serine(1-) residue; ChEBI 78818
O-(S-3-oxo-4-methyl-pentanoylpantetheine-4'-phosphoryl)-L-serine residue (cpd41079): formula C20H34N3O10PR2S, charge 0; SMILES *[NH2+][C@@H](COP(=O)([O-])OCC(C)(C)[C@@H](O)C(=O)NCCC(=O)NCCSC(=O)CC(=O)C(C)C)C(*)=O; synonyms O-(S-3-oxo-4-methylpentanoylpantetheine-4'-phosphoryl)-L-serine(1-) residue; O-(S-3-oxoisocaproylpantetheine-4'-phosphoryl)-L-serine(1-) residue; O-(S-3-oxoisohexanoylpantetheine-4'-phosphoryl)-L-serine(1-) residue; ChEBI 78820
O-(S-5-methyl-3-oxohexanoylpantetheine-4'-phosphoryl)-L-serine residue (cpd41080): formula C21H36N3O10PR2S, charge 0; SMILES *[NH2+][C@@H](COP(=O)([O-])OCC(C)(C)[C@@H](O)C(=O)NCCC(=O)NCCSC(=O)CC(=O)CC(C)C)C(*)=O; synonyms O-(S-3-oxo-5-methylhexanoylpantetheine-4'-phosphoryl)-L-serine(1-) residue; O-(S-3-oxo-isoenanthylpantetheine-4'-phosphoryl)-L-serine(1-) residue; O-(S-3-oxo-isoheptanoylpantetheine-4'-phosphoryl)-L-serine(1-) residue; ChEBI 78822
O-(S-4-methyl-3-oxohexanoylpantetheine-4'-phosphoryl)-L-serine residue (cpd41081): formula C21H36N3O10PR2S, charge 0; SMILES *[NH2+][C@@H](COP(=O)([O-])OCC(C)(C)[C@@H](O)C(=O)NCCC(=O)NCCSC(=O)CC(=O)C(C)CC)C(*)=O; synonyms O-(S-3-oxo-4-methylhexanoylpantetheine-4'-phosphoryl)-L-serine(1-) residue; O-(S-3-oxo-anteisoenanthylpantetheine-4'-phosphoryl)-L-serine(1-) residue; O-(S-3-oxo-anteisoheptanoylpantetheine-4'-phosphoryl)-L-serine(1-) residue; ChEBI 78823
O-(S-3-oxoheptanoylpantetheine-4'-phosphoryl)-L-serine residue (cpd41082): formula C21H36N3O10PR2S, charge 0; SMILES *[NH2+][C@@H](COP(=O)([O-])OCC(C)(C)[C@@H](O)C(=O)NCCC(=O)NCCSC(=O)CC(=O)CCCC)C(*)=O; synonyms O-(S-3-oxoenanthylpantetheine-4'-phosphoryl)-L-serine(1-) residue; O-(S-3-oxoheptanoylpantetheine-4'-phosphoryl)-L-serine(1-) residue; ChEBI 78824
O-(S-3-oxononanoylpantetheine-4'-phosphoryl)-L-serine residue (cpd41083): formula C23H40N3O10PR2S, charge 0; SMILES *[NH2+][C@@H](COP(=O)([O-])OCC(C)(C)[C@@H](O)C(=O)NCCC(=O)NCCSC(=O)CC(=O)CCCCCC)C(*)=O; synonyms O-(S-3-oxononanoylpantetheine-4'-phosphoryl)-L-serine(1-) residue; O-(S-3-oxopelargonoylpantetheine-4'-phosphoryl)-L-serine(1-) residue; ChEBI 78826